A KEGG ortholog group

## Functional classification
- KEGG Orthology (KO) > Brite Hierarchies > Protein families: genetic information processing > Ubiquitin system
- Enzymes > 2. Transferases > 2.3  Acyltransferases > 2.3.2  Aminoacyltransferases > 2.3.2.27  RING-type E3 ubiquitin transferase
- Ubiquitin system > Ubiquitin ligases (E3) > Single Ring-finger type E3 > Other single Ring-finger type E3

Name of this ortholog: E3 ubiquitin-protein ligase RHA2
KEGG ortholog K16282
Symbol: RHA2
EC: 2.3.2.27

## Genes in model organisms
- Arabidopsis thaliana (thale cress): RHA2A, RHA2B
- Oryza sativa japonica (Japanese rice): 4324371, 4344335

## References
- Bu Q et al. The Arabidopsis RING finger E3 ligase RHA2a is a novel positive regulator of abscisic acid signaling during seed germination and early seedling development. Plant Physiol 150:463-81 (2009) doi:10.1104/pp.109.135269
